Organism: Mus musculus

Ligands in cell-cell communication lists:
H2-K1 (H-2 class I histocompatibility antigen, K-B alpha chain): listed by CellChatDB v2, LIANA mouse consensus; MHC-I signalling; cell-cell contact; KEGG: mmu04514
H2-M3: listed by CellChatDB v2, LIANA mouse consensus; MHC-I signalling; cell-cell contact; KEGG: mmu04514
H2-T23 (H-2 class I histocompatibility antigen, D-37 alpha chain): listed by CellChatDB v2, LIANA mouse consensus; MHC-I signalling; cell-cell contact; KEGG: mmu04514
C920025E04Rik: listed by LIANA mouse consensus
Gm10499: listed by CellChatDB v2; MHC-I signalling; cell-cell contact; KEGG: mmu04514
Gm11127: listed by LIANA mouse consensus
Gm7030: listed by LIANA mouse consensus
H2-Bl: listed by CellChatDB v2; MHC-I signalling; cell-cell contact; KEGG: mmu04514
H2-D1 (H-2 class I histocompatibility antigen, D-B alpha chain): listed by CellChatDB v2; MHC-I signalling; cell-cell contact; KEGG: mmu04514
H2-L (H-2 class I histocompatibility antigen, L-D alpha chain): listed by CellChatDB v2; MHC-I signalling; cell-cell contact; KEGG: mmu04514
H2-M1: listed by CellChatDB v2; MHC-I signalling; cell-cell contact; KEGG: mmu04514
H2-M10.1: listed by CellChatDB v2; MHC-I signalling; cell-cell contact; KEGG: mmu04514
H2-M10.2: listed by CellChatDB v2; MHC-I signalling; cell-cell contact; KEGG: mmu04514
H2-M10.3: listed by CellChatDB v2; MHC-I signalling; cell-cell contact; KEGG: mmu04514
H2-M10.4: listed by CellChatDB v2; MHC-I signalling; cell-cell contact; KEGG: mmu04514
H2-M10.5: listed by CellChatDB v2; MHC-I signalling; cell-cell contact; KEGG: mmu04514
H2-M10.6: listed by CellChatDB v2; MHC-I signalling; cell-cell contact; KEGG: mmu04514
H2-M11: listed by CellChatDB v2; MHC-I signalling; cell-cell contact; KEGG: mmu04514
H2-M2: listed by CellChatDB v2; MHC-I signalling; cell-cell contact; KEGG: mmu04514
H2-M5: listed by CellChatDB v2; MHC-I signalling; cell-cell contact; KEGG: mmu04514
H2-M9: listed by CellChatDB v2; MHC-I signalling; cell-cell contact; KEGG: mmu04514
H2-Q1: listed by CellChatDB v2; MHC-I signalling; cell-cell contact; KEGG: mmu04514
H2-Q10 (H-2 class I histocompatibility antigen, Q10 alpha chain): listed by CellChatDB v2; MHC-I signalling; cell-cell contact; KEGG: mmu04514
H2-Q2: listed by CellChatDB v2; MHC-I signalling; cell-cell contact; KEGG: mmu04514
H2-Q4: listed by CellChatDB v2; MHC-I signalling; cell-cell contact; KEGG: mmu04514
H2-Q6: listed by CellChatDB v2; MHC-I signalling; cell-cell contact; KEGG: mmu04514
H2-Q7 (H-2 class I histocompatibility antigen, Q7 alpha chain): listed by CellChatDB v2; MHC-I signalling; cell-cell contact; KEGG: mmu04514
H2-Q8 (H-2 class I histocompatibility antigen, Q8 alpha chain): listed by CellChatDB v2; MHC-I signalling; cell-cell contact; KEGG: mmu04514
H2-Q9 (H-2 class I histocompatibility antigen, Q9 alpha chain (Fragment)): listed by CellChatDB v2; MHC-I signalling; cell-cell contact; KEGG: mmu04514
H2-T-ps: listed by CellChatDB v2; MHC-I signalling; cell-cell contact; KEGG: mmu04514
H2-T10: listed by CellChatDB v2; MHC-I signalling; cell-cell contact; KEGG: mmu04514
H2-T18: listed by CellChatDB v2; MHC-I signalling; cell-cell contact; KEGG: mmu04514
H2-T22: listed by CellChatDB v2; MHC-I signalling; cell-cell contact; KEGG: mmu04514
H2-T24: listed by CellChatDB v2; MHC-I signalling; cell-cell contact; KEGG: mmu04514
H2-T25: listed by CellChatDB v2; MHC-I signalling; cell-cell contact; KEGG: mmu04514
H2-T26: listed by CellChatDB v2; MHC-I signalling; cell-cell contact; KEGG: mmu04514
H2-T27: listed by CellChatDB v2; MHC-I signalling; cell-cell contact; KEGG: mmu04514
H2-T3 (H-2 class I histocompatibility antigen, TLA(B) alpha chain): listed by CellChatDB v2; MHC-I signalling; cell-cell contact; KEGG: mmu04514
H2-T9: listed by CellChatDB v2; MHC-I signalling; cell-cell contact; KEGG: mmu04514

Receptor: Cd8b1